MNXR206638: reaction in the MetaNetX namespace

Reaction: acetyl-CoA (MNXM1104266) + (7Z,10Z,13Z,16Z)-docosatetraenoyl-CoA (MNXM1104760) = CoA (MNXM727276) + 3-oxo-(6Z,9Z,12Z,15Z,18Z)-tetracosapentaenoyl-CoA (MNXM739237)
Not balanced or not checked.
Compounds:
- acetyl-CoA (MNXM1104266; chebi:57288), C23H34N7O17P3S, charge -4, SMILES CC(=O)SCCNC(=O)CCNC(=O)[C@H](O)C(C)(C)COP(=O)([O-])OP(=O)([O-])OC[C@H]1O[C@@H](N2C=NC3=C2N=CN=C3N)[C@H](O)[C@@H]1OP(=O)([O-])[O-]
- (7Z,10Z,13Z,16Z)-docosatetraenoyl-CoA (MNXM1104760; chebi:73856), C43H66N7O17P3S, charge -4, SMILES CCCCC/C=C\C/C=C\C/C=C\C/C=C\CCCCCC(=O)SCCNC(=O)CCNC(=O)[C@H](O)C(C)(C)COP(=O)([O-])OP(=O)([O-])OC[C@H]1O[C@@H](N2C=NC3=C2N=CN=C3N)[C@H](O)[C@@H]1OP(=O)([O-])[O-]
- CoA (MNXM727276; chebi:57287), C21H32N7O16P3S, charge -4, SMILES CC(C)(COP(=O)([O-])OP(=O)([O-])OC[C@H]1O[C@@H](N2C=NC3=C2N=CN=C3N)[C@H](O)[C@@H]1OP(=O)([O-])[O-])[C@@H](O)C(=O)NCCC(=O)NCCS
- 3-oxo-(6Z,9Z,12Z,15Z,18Z)-tetracosapentaenoyl-CoA (MNXM739237; chebi:76367), C45H66N7O18P3S, charge -4, SMILES CCCCC/C=C\C/C=C\C/C=C\C/C=C\C/C=C\CCC(=O)CC(=O)SCCNC(=O)CCNC(=O)[C@H](O)C(C)(C)COP(=O)([O-])OP(=O)([O-])OC[C@H]1O[C@@H](N2C=NC3=C2N=CN=C3N)[C@H](O)[C@@H]1OP(=O)([O-])[O-]

The same reaction in each source database:
- VMH RE3158X: 2 h + Coenzyme A + 3-oxo-all-cis-6,9,12,15,18-tetracosapentaenoyl-CoA => Acetyl-CoA + adrenyl coenzyme A
